EC 4.6.1.2: guanylate cyclase (BRENDA) (part 7 of 20)
Reaction: GTP = 3',5'-cyclic GMP + diphosphate

Activators (+) (continued):
- cAMP (maximum activation at concentrations of 1-10 mM); Tetrahymena pyriformis [Shpakov 2012]
- carbon monoxide; Mus musculus [Hidaka 2010]
- CFM-1571 (stimulator of the NO-independent, heme-dependent soluble guanylate cyclase, acts independently of and in synergism with NO producing anti-aggregatory, anti-proliferative, and vasodilatory effects, overview); Homo sapiens [Stasch 2009]
- cGMP (activation); Rattus norvegicus, Homo sapiens [Nakane 1978, Asano 1977]
- cinaciguat (BAY 58-2667); Rattus norvegicus [Haase 2010]
- cinaciguat (cinaciguat activates the heme-free enzyme in a concentration-dependent manner with an EC50 value of about 0.2 microM and maximal cGMP formation at 10 microM. The compound causes time- and concentration-dependent relaxation of precontracted vessels with a maximal effect observed at 90 minutes. The dilatory response is not affected by extensive washout of the drug. Cinaciguat-induced vasodilation is associated with a time- and concentration-dependent increase of cGMP levels. The effect of cinaciguat on 1H-[1,2,4]oxadiazolo-[4,3-a]quinoxalin-1-one-oxidized (ferric) soluble guanylate cyclase is moderate, reaching about 10%-15% of maximal activity); Sus scrofa [Kollau 2018]
- cinaciguat (i.e. 4-([(4-carboxybutyl)[2-(2-[[4-(2-phenylethyl)benzyl]oxy]phenyl)ethyl]amino]methyl) benzoic acid or BAY 58-2667, analysis of safety, tolerability, pharmacokinetics, and pharmacodynamics of cinaciguat in treatment of patients with heart failure, the agent induces vasodilation preferentially in diseased vessels, overview); Homo sapiens [Frey 2008a]
- cinaciguat (i.e. BAY 58-2667. Activator BAY 60-2770 has higher efficiency on the purified protein than BAY 58-2667); Homo sapiens [Soemmer 2018]
- CO; Caenorhabditis elegans, Bos taurus, Mus musculus [Vermehren 2006, Roy 2008, De Backer 2008]
- CO (2fold activation in absence of 3-(5'-hydroxymethyl-3'-furyl)-1-benzylimidazole, 115fold activation in presence of 0.15 mM 3-(5'-hydroxymethyl-3'-furyl)-1-benzylimidazole); Rattus norvegicus [Derbyshire 2005]
- CO (activation); Homo sapiens, Rattus norvegicus, Bos taurus [Russwurm 1998, Hoenicka 1999, Serfass 1998, Bruene 1990, Stone 1994]
- CO (ferrous soluble guanylate cyclase binds CO as two reversible steps. The primary step leads to the full conversion of the ferrous enzyme to the 6-coordinate CO-heme, followed by the slower second step leading to a partial conversion of the 6-coordinate CO-heme to the 5-coordinate CO-heme. Reaction may folow a multistep mechanism, in which the 5-coordinate CO-heme is led by CO release from a putative bis-carbonyl intermediate that is likely provided by the binding of a second CO to the 6-coordinate CO-heme); Bos taurus [Makino 2018]
- CO (limited affinity); Caldanaerobacter subterraneus subsp. tengcongensis [Martin 2006]
- cone-specific calcium sensor guanylate cyclase activating protein 4 (encoded by gene zGCAP4 from zebrafish, cloning and expression in Escherichia coli, zGCAP4 is a strong activator of membrane-bound guanylate cyclases from bovine retina, mainly present as a monomer and showing half-maximal activation at 520-570 nM free Ca2+ concentration); Bos taurus [Behnen 2009]
- cone-specific calcium sensor guanylate cyclase activating protein 4 (encoded by gene zGCAP4 from zebrafish, cloning and expression in Escherichia coli, zGCAP4 is a strong activator of membrane-bound guanylate cyclases from zebrafish retina, mainly present as a monomer and showing half-maximal activation at 520-570 nM free Ca2+ concentration); Danio rerio [Behnen 2009]
- CORM-2 (i.e. CO-releasing molecule-2, a tricarbonyldichlororuthenium(II) dimer); Mus musculus [De Backer 2008]
- D-glucose (D-glucose in concentrations of 0.1-10 mM clearly stimulates activity); Tetrahymena pyriformis [Shpakov 2012]
- diethylamine/NO (increases chemotaxis); Homo sapiens [Isenberg 2006]
- diethylenetriamine nitric oxide; Sus scrofa [Ellis 2008]
- diethylenetriamine/NO (increases chemotaxis); Homo sapiens [Isenberg 2006]
- Foscarnet (the addition of the effector to CO-activated enzyme causes the original 6-coordinate CO-heme to convert to an end product that is an equimolar mixture of a 5- and a new 6-coordinate CO-heme); Bos taurus [Makino 2018]
- G protein alpha subunit; Mus musculus, Homo sapiens, Rattus norvegicus, Sus scrofa, Bos taurus, Oryctolagus cuniculus, Canis lupus familiaris, Ovis aries [Hoenicka 2008]
- GCAP1 (activating protein. At near-saturating concentrations, GCAP1 and GCAP2 activate RetGC1 from HEK293 in a non-additive fashion. GCAP1 mutant M26R binds but does not activate RetGC1 and suppresses activation of recombinant and native RetGC1 by competing with both GCAP1 and GCAP2); Homo sapiens [Peshenko 2015]
- GCAP2 (activating protein. At near-saturating concentrations, GCAP1 and GCAP2 activate RetGC1 from HEK293 in a non-additive fashion. Deletion of a residues Tyr1016-Ser1103 fragment in RetGC1 does not block GCAP2 binding to the cyclase. Substitutions in the kinase homology domain, W708R and I734T, linked to Leber congenital amaurosis prevent binding of both GCAP1-GFP and GCAP2-GFP); Homo sapiens [Peshenko 2015]
- GTPgammaS (activates by reducing the Km for GTP); Dictyostelium discoideum [Roelofs 2002]
- GTPgammaS (activates by reducing the Km for GTP, half-maximal activation at 0.008 mM); Dictyostelium sp. [Roelofs 2002]
- GTPgammaS (increases activity to 58%); Bos taurus [Alfonzo 2006]
- GTPgammaS (stimulates activity of guanylyl cyclase GCA by lowering the KM-value of GTP and increasing the Vmax, half-maximal stimulation at 0.011 mM); Dictyostelium discoideum [Veltman 2004]
- GTPgammaS (stimulates activity of soluble guanylyl cyclase (sGC) by lowering the KM-value of GTP and increasing the Vmax, half-maximal stimulation at 0.008 mM); Dictyostelium discoideum [Veltman 2004]
- guanosine 5'O-(thio)-triphosphate (activation); Dictyostelium discoideum [Janssens 1988]
- guanylate-activating protein (proteins GCAP-1 and GCAP-2, Ca2+-dependent negative feedback control); Bos taurus [Hwang 2003]
- guanylin (activation of isoform GC-C); Homo sapiens, Oryctolagus cuniculus [Rambotti 2002]
- guanylyl cyclase activating protein (the native RetGC isozymes are accelerated 5-28fold at physiological concentrations of guanylyl cyclase activating proteins GCAP1 and GCAP2); Mus musculus [Peshenko 2011]
- guanylyl cyclase activating protein 1 (GCAP1, a Ca2+/Mg2+-binding protein, after substitution of Ca2+ by Mg2+ in its EF-hands, stimulates photoreceptor guanylyl cyclase, RetGC1, in response to light. Metal binding in EF-hand 2 is crucial for GCAP1 attachment to RetGC1, while in EF-hand 3 it is less critical, although it enhances the efficiency of the GCAP1 docking on the target enzyme. Metal binding in EF-hand 4 has no role in the primary attachment of GCAP1 to the cyclase, it only triggers the activator-to-inhibitor functional switch in GCAP1, differential binding of GCAP1 mutants, e.g. E75Q/E111Q/E155Q or D100N/D102G mutants, to RetGC1 in HEK-293 cells, overview); Homo sapiens [Peshenko 2008]
- H2O2 (activates the enzyme, and reduces the cGMP formation activation by nitroprusside and BAY 41-2272 in smooth muscle cells, but enhances the response to HMR-1766, the activation by reactive oxigen species is heme-dependent); Mus musculus [Zhou 2008a]
- heat-stable enterotoxin; Rattus norvegicus [Hodson 2006]
- HMR 1766 (activates the NO- and haem-independent soluble guanylate cyclase, compound is capable of selectively activating the oxidized/haem-free enzyme via binding to the enzyme's haem pocket, causing pronounced vasodilatation); Homo sapiens [Schmidt 2009]
- HMR-1766 (causes long-lasting decrease in systolic blood pressure); Sus scrofa [Hoenicka 2008]
- HMR-1766 (chronic treatment causes reduced ex-vivo platelet adhesion and in vivo vasodilator-stimulated phosphoprotein phosphorylation); Rattus norvegicus [Hoenicka 2008]
- HMR-1766 (stimulates the enzyme, especially heme-free sGC, identification of the interaction region and binding structure of the enzyme by computational modelling); Mus musculus [Zhou 2008a]
- Hsp90 (promotes heme insertion into apo-sGCbeta. Heme insertion by cytosolic chaperone Hsp90 is part of the maturation process of the sGC heterodimer, detailed overview. Heme insertion triggers Hsp90 dissociation from sGCbeta1, and this allows it to bind an sGCalpha1 subunit to form the mature sGC heterodimer. Hsp90 binding forces aposGCbeta to adopt a more extended conformation compared with when it is on its own in solution or when it is in the heterodimer. Hsp90 stabilizes a structurally open conformation of apo-sGCbeta to enable heme insertion); Mammalia [Stuehr 2021]
- hydrogencarbonate (ED50 value of 27 mM. Stimulation is more powerful in the presence of activating protein GCAP1 or GCAP2 at low concentrations of Ca2+); Bos taurus [Duda 2015]
- hydrogencarbonate (ED50 value of 39 mM. When applied to retinal photoreceptors, hydrogencarbonate enhances the circulating current, decreases sensitivity to flashes, and accelerates flash response kinetics); Bos taurus [Duda 2015]
- Lubrol Px (activation); Rattus norvegicus [Grabow 1996, Chang 1990]
- mastoparan (most powerful activator, activation in a dose-dependent manner); Bos taurus [Alfonzo 2006]
- menadione; Mus musculus [Zhou 2008a]
- meso-porphyrin IX (heme-independent activator); Homo sapiens [Miller 2010]
- N-(beta-D-glucopyranosyl-N2-acetyl-S-nitroso-D,L-penicillaminamide) (NO donor); Rattus norvegicus [Lamothe 2004]
- N2,2'-O-dibutyryl-cGMP (activation); Caulobacter vibrioides [Sun 1974]
- natriuretic peptide; Mus musculus, Homo sapiens, Rattus norvegicus, Sus scrofa, Bos taurus, Oryctolagus cuniculus, Canis lupus familiaris, Ovis aries [Hoenicka 2008, Robinson 2011]
- natriuretic peptide (the transcription factor Ets-1 regulates the natriuretic peptide receptor-A gene expression and the stimulation of the guanylate cyclase GC-A isozyme); Mus musculus [Kumar 2009]
- neurocalcin (in the presence of the semimicromolar range of free Ca2+, neurocalcin binds to the catalytic module and stimulates ONE-GC, M880-L921 region of ONE-GC is the Ca2+-dependent neurocalcin binding and the transduction site of ONE-GC); Rattus norvegicus [Duda 2008]
- neurocalcin sigma (dose-dependent stimulation in presence of the 0.01 mM Ca2+, 8fold over the basal value at ca. 0.002 mM); Rattus norvegicus [Duda 2008]
- neuronal calcium sensor GCAP1 (confers Ca2+ sensitivity to guanylyl cyclase activity); Mus musculus [Makino 2008]
- neuronal calcium sensor GCAP2 (confers Ca2+ sensitivity to guanylyl cyclase activity, absence of GCAP2 affected guanylyl cyclase activity in two ways: 1. the maximal rate of cGMP synthesis at low [Ca2] dropps 2fold and 2. the half-maximal rate of cGMP synthesis is attained at a higher than normal [Ca2+], phenotype of GCAP2 knockout mice, overview); Mus musculus [Makino 2008]
- nitric oxide; Homo sapiens, Rattus norvegicus, Bos taurus, Mus musculus [Punathil 2008, Morbidelli 2010, Newton 2010, Sovershaev 2009, Ma 2010, James 2009, Cardoso 2010, Hidaka 2010, Ramanathan 2011, Baehre 2014, Baskaran 2011b, Allerston 2013]
- nitric oxide (nitric oxide binds to its receptor soluble guanylyl cyclase and leads to 3',5'-cyclic-GMP production); Rattus norvegicus [Murphy 2009]
- nitric oxide (stimulates activity if sGC, 2.2 nM thrombospondin-1 binds to CD47 and potently inhibits nitric oxide stimulation of sGC); Homo sapiens [Miller 2010]
- nitric oxide (stimulates cyclase activity); Manduca sexta [Purohit 2013]
- nitroglycerin (induces vasorelaxation through release of NO, and causes reversible S-nitrosylation of sGC and desensitization in primary aortic smooth muscle cells, which is prevented by N-acetylcysteine); Cricetinae [Sayed 2008]
- nitroprusside; Mus musculus [Zhou 2008a]
- nitrosobutane (6fold activation in absence of 3-(5'-hydroxymethyl-3'-furyl)-1-benzylimidazole, 47fold activation in presence of 0.15 mM 3-(5'-hydroxymethyl-3'-furyl)-1-benzylimidazole); Rattus norvegicus [Derbyshire 2005]
- nitrosohexane (2fold activation in absence of 3-(5'-hydroxymethyl-3'-furyl)-1-benzylimidazole, 33fold activation in presence of 0.15 mM 3-(5'-hydroxymethyl-3'-furyl)-1-benzylimidazole); Rattus norvegicus [Derbyshire 2005]
- nitrosooctane (2fold activation in absence of 3-(5'-hydroxymethyl-3'-furyl)-1-benzylimidazole, 11fold activation in presence of 0.15 mM 3-(5'-hydroxymethyl-3'-furyl)-1-benzylimidazole); Rattus norvegicus [Derbyshire 2005]
- nitrosopentane (2fold activation in absence of 3-(5'-hydroxymethyl-3'-furyl)-1-benzylimidazole, 39fold activation in presence of 0.15 mM 3-(5'-hydroxymethyl-3'-furyl)-1-benzylimidazole); Rattus norvegicus [Derbyshire 2005]
- nitrosopropane (2fold activation in absence of 3-(5'-hydroxymethyl-3'-furyl)-1-benzylimidazole, 45fold activation in presence of 0.15 mM 3-(5'-hydroxymethyl-3'-furyl)-1-benzylimidazole); Rattus norvegicus [Derbyshire 2005]
- NO; Bos taurus, Homo sapiens, Rattus norvegicus, Mus musculus, Caldanaerobacter subterraneus subsp. tengcongensis, Caenorhabditis elegans, Cavia porcellus, Chlamydomonas reinhardtii, Sus scrofa, Oryctolagus cuniculus, Canis lupus familiaris, Ovis aries, Didelphis albiventris, Tetrahymena thermophila [Serfass 2001, Koglin 2004, Schmidt 2003, Koglin 2003, Martin 2003, Ruiz-Stewart 2004, Lee 2000, Winger 2005, Madhani 2006, Martin 2006, Vermehren 2006, Knorr 2008, Antosova 2008, Winger 2008, Hoenicka 2008, Bolin 2009, Matsuda 2008, Murthy 2008, Bartholomew 2008, Vanneste 2008]
- NO (127fold activation in absence of 3-(5'-hydroxymethyl-3'-furyl)-1-benzylimidazole, 211fold activation in presence of 0.15 mM 3-(5'-hydroxymethyl-3'-furyl)-1-benzylimidazole); Rattus norvegicus [Derbyshire 2005]
- NO (170fold activation, binding of NO leads to a transient six-coordinate intermediate, followed by release of the proximal histidine to yield a five-coordinate nitrosyl complex. Hallmark of sGC activation by NO is the release of beta1 His105 from the heme, leading to allosteric stimulation of cyclase activity); Manduca sexta [Hu 2008]
- NO (340fold activation); Homo sapiens [Emmons 2009]
- NO (H-NOX has a very high affinity for NO, with a Kd in the femtomolar range, NO complex wiht H-NOX is very stable, five-coordinate NO complex); Clostridium botulinum [Poulos 2006]
- NO (NO binding to the ferrous heme of sGCbeta breaks the proximal His-heme iron bond, initiating a series of structural changes that project through the heterodimer CC domains to the catalytic domains, resulting in an increased cGMP synthesis activity. If the sGC heme becomes oxidized to the ferric state, it is no longer activated by NO and is also more prone to dissociate from the sGC. Thus, to function in NO-cGMP signaling cascades, sGCbeta must acquire heme, form a heterodimer with sGCalpha, and maintain its heme in the ferrous state. The ligand binding does not require the help of Hsp90); Mammalia [Stuehr 2021]
- NO (NO binds to the heme of soluble guanylate cyclase heme, activating the enzyme. In the presence of physiological concentrations of ATP and GTP, NO dissociation from the heme of soluble guanylate cyclase is about 160 times slower than the rate of enzyme deactivation in vitro. Deactivated enzyme still has NO bound to the heme, and full activation requires additional NO. An activation model is proposed where, in the presence of both ATP and GTP, tonic NO forms a stable heme complex with low activity, acute production of NO transiently and fully activates this NO-bound enzyme); Rattus norvegicus [Cary 2005]
- NO (NO indirectly inhibits 5-lipoxygenase metabolism synthesis via activation of soluble guanylyl cyclase in rat alveolar macrophages); Rattus norvegicus [Coffey 2008]
- NO (NO stimulates elevation of endogenous cGMP in Pharbitis nil, which allows for stimulation of flower bud formation in non-inductive conditions); Ipomoea nil [Szmidt-Jaworska 2008]
- NO (NO, acting via isozyme sGCalpha1beta1, is the principal neurotransmitter in electrical field stimulation-evoked responses); Mus musculus [Dhaese 2008a]
- NO (NO-activated soluble guanylyl cyclase); Homo sapiens, Mustela putorius furo [Brahmajothi 2008]
- NO (about 5000fold activation over basal level, mechanism for NO receptor activation and its modulation by GTP, ATP, and allosteric agents, model formation comprising a module in which NO, the nucleotides, and allosteric agents bind and the protein undergoes a conformational change, dovetailing with a catalytic module where GTP is converted to cGMP and diphosphate, enzyme-linked receptor mechanism, overview); Bos taurus [Roy 2008]
- NO (activates sGC); Mus musculus [Nagayama 2008]
- NO (activates the sGCalpha2beta1 enzyme and induces muscle relaxation after electric field stimulation); Mus musculus [Dhaese 2008b]
- NO (activates the soluble guanylate cyclase, the activation is abolished by 1H-[1,2,4]oxadiazolo[4.3a]quinoxalin-1-one); Homo sapiens, Sus scrofa [Ellis 2008]
- NO (activates the soluble guanylyl cyclase); Bos taurus [Maron 2009]

References:
[Janssens 1988] Janssens, P.M.V.; de Jong, C.C.C. A magnesium-dependent guanylate cyclase in cell-free preparations of Dictyostelium discoideum (1988), Biochem. Biophys. Res. Commun., 150, 405-411.
[Nakane 1978] Nakane, M.; Deguchi, T. Purification and properties of guanylate cyclase from the synaptosomal soluble fraction of rat brain (1978), Biochim. Biophys. Acta, 525, 275-285.
[Asano 1977] Asano, T.; Hidaka, H. Purification of guanylate cyclase from human platelets and effect of arachidonic acid peroxide (1977), Biochem. Biophys. Res. Commun., 78, 910-918.
[Sun 1974] Sun, I.C.; Shapiro, L.; Rosen, O.M. Purification and characterization of guanylate cyclase from Caulobacter crescentus (1974), Biochem. Biophys. Res. Commun., 61, 193-203.
[Russwurm 1998] Russwurm, M.; Behrends, S.; Harteneck, C.; Koesling, D. Functional properties of a naturally occurring isoform of soluble guanylyl cyclase (1998), Biochem. J., 335, 125-130.
[Hoenicka 1999] Hoenicka, M.; Becker, E.M.; Apeler, H.; Sirichoke, T.; Schroeder, H.; Gerzer, R.; Stasch, J.P. Purified soluble guanylyl cyclase expressed in a baculovirus/Sf9 system: stimulation by YC-1, nitric oxide, and carbon monoxide (1999), J. Mol. Med., 77, 14-23.
[Serfass 1998] Serfass, L.; Burstyn, J.N. Effect of heme oxygenase inhibitors on soluble guanylyl cyclase activity (1998), Arch. Biochem. Biophys., 359, 8-16.
[Bruene 1990] Bruene, B.; Schmidt, K.U.; Ullrich, V. Activation of soluble guanylate cyclase by carbon monoxide and inhibition by superoxide anion (1990), Eur. J. Biochem., 192, 683-688.
[Stone 1994] Stone, J.R.; Marletta, M.A. Soluble guanylate cyclase from bovine lung: activation with nitric oxide and carbon monoxide and spectral characterization of the ferrous and ferric states (1994), Biochemistry, 33, 5636-5640.
[Grabow 1996] Grabow, M.; Chakraborty, G.; Ledeen, R.W. Characterization of guanylyl cyclase in purified myelin (1996), Neurochem. Res., 21, 457-462.
[Chang 1990] Chang, C.H.; Kohse, K.P.; Chang, B.; Hirata, M.; Jiang, B.; Douglas, J.E.; Murad, F. Characterization of ATP-stimulated guanylate cyclase activation in rat lung membranes (1990), Biochim. Biophys. Acta, 1052, 159-165.
[Serfass 2001] Serfass, L.; Carr, H.S.; Aschenbrenner, L.M.; Burstyn, J.N. Calcium ion downregulates soluble guanylyl cyclase activity: Evidence for a two-metal ion catalytic mechanism (2001), Arch. Biochem. Biophys., 387, 47-56.
[Koglin 2004] Koglin, M.; Behrends, S. Native human nitric oxide sensitive guanylyl cyclase: purification and characterization (2004), Biochem. Pharmacol., 67, 1579-1585.
[Lamothe 2004] Lamothe, M.; Chang, F.J.; Balashova, N.; Shirokov, R.; Beuve, A. Functional Characterization of Nitric Oxide and YC-1 Activation of Soluble Guanylyl Cyclase: Structural Implication for the YC-1 Binding Site? (2004), Biochemistry, 43, 3039-3048.
[Hwang 2003] Hwang, J.Y.; Lange, C.; Helten, A.; Hoeppner-Heitmann, D.; Duda, T.; Sharma, R.K.; Koch, K.W. Regulatory modes of rod outer segment membrane guanylate cyclase differ in catalytic efficiency and Ca2+-sensitivity (2003), Eur. J. Biochem., 270, 3814-3821.
[Schmidt 2003] Schmidt, P.; Schramm, M.; Schroder, H.; Stasch, J.P. Mechanisms of nitric oxide independent activation of soluble guanylyl cyclase (2003), Eur. J. Pharmacol., 468, 167-174.
[Roelofs 2002] Roelofs, J.; Van Haastert, P.J.M. Characterization of two unusual guanylyl cyclases from Dictyostelium (2002), J. Biol. Chem., 277, 9167-9174.
[Koglin 2003] Koglin, M.; Behrends, S. A Functional domain of the a1 subunit of soluble guanylyl cyclase is necessary for activation of the enzyme by nitric oxide and YC-1 but is not involved in heme binding (2003), J. Biol. Chem., 278, 12590-12597.
[Rambotti 2002] Rambotti, M.G.; Spreca, A.; Giambanco, I.; Sorci, G.; Donato, R. Ultracytochemistry as a tool for the study of the cellular and subcellular localization of membrane-bound guanylate cyclase (GC) activity. Applicability to both receptor-activated and receptor-independent GC activity (2002), Mol. Cell. Biochem., 230, 85-96.
[Martin 2003] Martin, E.; Sharina, I.; Kots, A.; Murad, F. A constitutively activated mutant of human soluble guanylyl cyclase (sGC): Implication for the mechanism of sGC activation (2003), Proc. Natl. Acad. Sci. USA, 100, 9208-9213.
[Ruiz-Stewart 2004] Ruiz-Stewart, I.; Tiyyagura, S.R.; Lin, J.E.; Kazerounian, S.; Pitari, G.M.; Schulz, S.; Martin, E.; Murad, F.; Waldman, S.A. Guanylyl cyclase is an ATP sensor coupling nitric oxide signaling to cell metabolism (2004), Proc. Natl. Acad. Sci. USA, 101, 37-42.
[Lee 2000] Lee, Y.C.; Martin, E.; Murad, F. Human recombinant soluble guanylyl cyclase: expression, purification, and regulation (2000), Proc. Natl. Acad. Sci. USA, 97, 10763-10768.
[Derbyshire 2005] Derbyshire, E.R.; Tran, R.; Mathies, R.A.; Marletta, M.A. Characterization of nitrosoalkane binding and activation of soluble guanylate cyclase (2005), Biochemistry, 44, 16257-16265.
[Winger 2005] Winger, J.A.; Marletta, M.A. Expression and characterization of the catalytic domains of soluble guanylate cyclase: interaction with the heme domain (2005), Biochemistry, 44, 4083-4090.
[Cary 2005] Cary, S.P.; Winger, J.A.; Marletta, M.A. Tonic and acute nitric oxide signaling through soluble guanylate cyclase is mediated by nonheme nitric oxide, ATP, and GTP (2005), Proc. Natl. Acad. Sci. USA, 102, 13064-13069.
[Veltman 2004] Veltman, D.M.; Bosgraaf, L.; van Haastert, P.J.M. Unusual guanylyl cyclases and cGMP signaling in Dictyostelium discoideum (2004), Vitam. Horm., 69, 95-115.
[Duda 2008] Duda, T.; Sharma, R.K. ONE-GC membrane guanylate cyclase, a trimodal odorant signal transducer (2008), Biochem. Biophys. Res. Commun., 367, 440-445.
[Madhani 2006] Madhani, M.; Okorie, M.; Hobbs, A.J.; MacAllister, R.J. Reciprocal regulation of human soluble and particulate guanylate cyclases in vivo (2006), Br. J. Pharmacol., 149, 797-801.
[Poulos 2006] Poulos, T.L. Soluble guanylate cyclase (2006), Curr. Opin. Struct. Biol., 16, 736-743.
[Isenberg 2006] Isenberg, J.S.; Ridnour, L.A.; Thomas, D.D.; Wink, D.A.; Roberts, D.D.; Espey, M.G. Guanylyl cyclase-dependent chemotaxis of endothelial cells in response to nitric oxide gradients (2006), Free Radic. Biol. Med., 40, 1028-1033.
[Martin 2006] Martin, E.; Berka, V.; Bogatenkova, E.; Murad, F.; Tsai, A.L. Ligand selectivity of soluble guanylyl cyclase: effect of the hydrogen-bonding tyrosine in the distal heme pocket on binding of oxygen, nitric oxide, and carbon monoxide (2006), J. Biol. Chem., 281, 27836-27845.
[Vermehren 2006] Vermehren, A.; Langlais, K.K.; Morton, D.B. Oxygen-sensitive guanylyl cyclases in insects and their potential roles in oxygen detection and in feeding behaviors (2006), J. Insect Physiol., 52, 340-348.
[Alfonzo 2006] Alfonzo, M.J.; de Aguilar, E.P.; de Murillo, A.G.; de Villarroel, S.S.; de Alfonzo, R.G.; Borges, A.; de Becemberg, I.L. Characterization of a G protein-coupled guanylyl cyclase-B receptor from bovine tracheal smooth muscle (2006), J. Recept. Signal Transduct. Res., 26, 269-297.
[Hodson 2006] Hodson, C.A.; Ambrogi, I.G.; Scott, R.O.; Mohler, P.J.; Milgram, S.L. Polarized apical sorting of guanylyl cyclase C is specified by a cytosolic signal (2006), Traffic, 7, 456-464.
[Zhou 2008a] Zhou, Z.; Pyriochou, A.; Kotanidou, A.; Dalkas, G.; van Eickels, M.; Spyroulias, G.; Roussos, C.; Papapetropoulos, A. Soluble guanylyl cyclase activation by HMR-1766 (ataciguat) in cells exposed to oxidative stress (2008), Am. J. Physiol. Heart Circ. Physiol., 295, H1763-H1771.
[Knorr 2008] Knorr, A.; Hirth-Dietrich, C.; Alonso-Alija, C.; Haerter, M.; Hahn, M.; Keim, Y.; Wunder, F.; Stasch, J.P. Nitric oxide-independent activation of soluble guanylate cyclase by BAY 60-2770 in experimental liver fibrosis (2008), Arzneimittelforschung, 58, 71-80.
[Coffey 2008] Coffey, M.J.; Phare, S.M.; Luo, M.; Peters-Golden, M. Guanylyl cyclase and protein kinase G mediate nitric oxide suppression of 5-lipoxygenase metabolism in rat alveolar macrophages (2008), Biochim. Biophys. Acta, 1781, 299-305.
[Antosova 2008] Antosova, M.; Strapkova, A.; Turcan, T. Exogenous irritant-induced airway hyperreactivity and inhibition of soluble guanylyl cyclase (2008), Biol. Res. Nurs., 10, 93-101.
[Kumar 2009] Kumar, P.; Bolden, G.; Arise, K.K.; Krazit, S.T.; Pandey, K.N. Regulation of natriuretic peptide receptor-A gene expression and stimulation of its guanylate cyclase activity by transcription factor Ets-1 (2009), Biosci. Rep., 29, 57-70.
[Winger 2008] Winger, J.A.; Derbyshire, E.R.; Lamers, M.H.; Marletta, M.A.; Kuriyan, J. The crystal structure of the catalytic domain of a eukaryotic guanylate cyclase (2008), BMC Struct. Biol., 8, 42.
[Hoenicka 2008] Hoenicka, M.; Schmid, C. Cardiovascular effects of modulators of soluble guanylyl cyclase activity (2008), Cardiovasc. Hematol. Agents Med. Chem., 6, 287-301.
[Brahmajothi 2008] Brahmajothi, M.V.; Campbell, D.L. Heterogeneous expression of NO-activated soluble guanylyl cyclase in mammalian heart: implications for NO- and redox-mediated indirect versus direct regulation of cardiac ion channel function (2008), Channels, 1, 353-365.
[Sayed 2008] Sayed, N.; Kim, D.D.; Fioramonti, X.; Iwahashi, T.; Duran, W.N.; Beuve, A. Nitroglycerin-induced S-nitrosylation and desensitization of soluble guanylyl cyclase contribute to nitrate tolerance (2008), Circ. Res., 103, 606-614.
[Dhaese 2008a] Dhaese, I.; Vanneste, G.; Sips, P.; Buys, E.; Brouckaert, P.; Lefebvre, R.A. Involvement of soluble guanylate cyclase alpha1 and alpha2, and SKCa channels in NANC relaxation of mouse distal colon (2008), Eur. J. Pharmacol., 589, 251-259.
[Bolin 2009] Bolin, C.; Cardozo-Pelaez, F. Characterization of oxidized guanosine 5-triphosphate as a viable inhibitor of soluble guanylyl cyclase (2009), Free Radic. Biol. Med., 46, 828-835.
[Matsuda 2008] Matsuda, N.M.; Lemos, M.C.; Feitosa, R.L. The effect of guanylate cyclase inhibitors on non-adrenergic and non-cholinergic neurogenic relaxations of the South American opossum lower esophageal sphincter (2008), Fundam. Clin. Pharmacol., 22, 299-304.
[Stasch 2009] Stasch, J.P.; Hobbs, A.J. NO-independent, haem-dependent soluble guanylate cyclase stimulators (2009), Handb. Exp. Pharmacol., 191, 277-308.
[Schmidt 2009] Schmidt, H.H.; Schmidt, P.M.; Stasch, J.P. NO- and haem-independent soluble guanylate cyclase activators (2009), Handb. Exp. Pharmacol., 191, 309-339.
[Ellis 2008] Ellis, D.Z.; Dismuke, W.M.; Chokshi, B.M. Characterization of soluble guanylate cyclase in NO-induced increases in aqueous humor outflow facility and in the trabecular meshwork (2008), Invest. Ophthalmol. Vis. Sci., 50, 1808-1813.
[Roy 2008] Roy, B.; Halvey, E.J.; Garthwaite, J. An enzyme-linked receptor mechanism for nitric oxide-activated guanylyl cyclase (2008), J. Biol. Chem., 283, 18841-18851.
[Hu 2008] Hu, X.; Murata, L.B.; Weichsel, A.; Brailey, J.L.; Roberts, S.A.; Nighorn, A.; Montfort, W.R. Allostery in recombinant soluble guanylyl cyclase from Manduca sexta (2008), J. Biol. Chem., 283, 20968-20977.
[Peshenko 2008] Peshenko, I.V.; Olshevskaya, E.V.; Dizhoor, A.M. Binding of guanylyl cyclase activating protein 1 (GCAP1) to retinal guanylyl cyclase (RetGC1). The role of individual EF-hands (2008), J. Biol. Chem., 283, 21747-21757.
[Makino 2008] Makino, C.L.; Peshenko, I.V.; Wen, X.H.; Olshevskaya, E.V.; Barrett, R.; Dizhoor, A.M. A role for GCAP2 in regulating the photoresponse. Guanylyl cyclase activation and rod electrophysiology in GUCA1B knock-out mice (2008), J. Biol. Chem., 283, 29135-29143.
[Maron 2009] Maron, B.A.; Zhang, Y.Y.; Handy, D.E.; Beuve, A.; Tang, S.S.; Loscalzo, J.; Leopold, J.A. Aldosterone increases oxidant stress to impair guanylyl cyclase activity by cysteinyl thiol oxidation in vascular smooth muscle cells (2009), J. Biol. Chem., 284, 7665-7672.
[Behnen 2009] Behnen, P.; Scholten, A.; Raetscho, N.; Koch, K.W. The cone-specific calcium sensor guanylate cyclase activating protein 4 from the zebrafish retina (2009), J. Biol. Inorg. Chem., 14, 89-99.
[Frey 2008a] Frey, R.; Mueck, W.; Unger, S.; Artmeier-Brandt, U.; Weimann, G.; Wensing, G. Pharmacokinetics, pharmacodynamics, tolerability, and safety of the soluble guanylate cyclase activator cinaciguat (BAY 58-2667) in healthy male volunteers (2008), J. Clin. Pharmacol., 48, 1400-1410.
[Murthy 2008] Murthy, K.S. Inhibitory phosphorylation of soluble guanylyl cyclase by muscarinic m2 receptors via Gbetagamma-dependent activation of c-Src kinase (2008), J. Pharmacol. Exp. Ther., 325, 183-189.
[Nagayama 2008] Nagayama, T.; Zhang, M.; Hsu, S.; Takimoto, E.; Kass, D.A. Sustained soluble guanylate cyclase stimulation offsets nitric-oxide synthase inhibition to restore acute cardiac modulation by sildenafil (2008), J. Pharmacol. Exp. Ther., 326, 380-387.
[Szmidt-Jaworska 2008] Szmidt-Jaworska, A.; Jaworski, K.; Kopcewicz, J. Effect of light on soluble guanylyl cyclase activity in Pharbitis nil seedlings (2008), J. Photochem. Photobiol. B Biol., 93, 9-15.
[Punathil 2008] Punathil, T.; Katiyar, S.K. Inhibition of non-small cell lung cancer cell migration by grape seed proanthocyanidins is mediated through the inhibition of nitric oxide, guanylate cyclase, and ERK1/2 (2008), Mol. Carcinog., 48, 232-242.
[De Backer 2008] De Backer, O.; Elinck, E.; Sips, P.; Buys, E.; Brouckaert, P.; Lefebvre, R.A. Role of the soluble guanylyl cyclase alpha1/alpha2 subunits in the relaxant effect of CO and CORM-2 in murine gastric fundus (2008), Naunyn Schmiedebergs Arch. Pharmacol., 378, 493-502.
[Dhaese 2008b] Dhaese, I.; Vanneste, G.; Sips, P.; Buys, E.S.; Brouckaert, P.; Lefebvre, R.A. Small intestinal motility in soluble guanylate cyclase alpha1 knockout mice: (Jejunal phenotyping of sGCalpha1 knockout mice) (2008), Naunyn Schmiedebergs Arch. Pharmacol., 379, 473-487.
[Emmons 2009] Emmons, T.L.; Mathis, K.J.; Shuck, M.E.; Reitz, B.A.; Curran, D.F.; Walker, M.C.; Leone, J.W.; Day, J.E.; Bienkowski, M.J.; Fischer, H.D.; Tomasselli, A.G. Purification and characterization of recombinant human soluble guanylate cyclase produced from baculovirus-infected insect cells (2009), Protein Expr. Purif., 65, 133-139.
[Bartholomew 2008] Bartholomew, J.; Reichart, J.; Mundy, R.; Recktenwald, J.; Keyser, S.; Riddle, M.; Kuruvilla, H. GTP avoidance in Tetrahymena thermophila requires tyrosine kinase activity, intracellular calcium, NOS, and guanylyl cyclase (2008), Purinergic Signal., 4, 171-181.
[Vanneste 2008] Vanneste, G.; Van Nassauw, L.; Kalfin, R.; Van Colen, I.; Elinck, E.; Van Crombruggen, K.; Timmermans, J.P.; Lefebvre, R.A. Jejunal cholinergic, nitrergic, and soluble guanylate cyclase activity in postoperative ileus (2008), Surgery, 144, 410-426.
[Murphy 2009] Murphy, B.A.; Fakira, K.A.; Song, Z.; Beuve, A.; Routh, V.H. AMP-activated protein kinase and nitric oxide regulate the glucose sensitivity of ventromedial hypothalamic glucose-inhibited neurons (2009), Am. J. Physiol. Cell Physiol., 297, C750-C758.
[Morbidelli 2010] Morbidelli, L.; Pyriochou, A.; Filippi, S.; Vasileiadis, I.; Roussos, C.; Zhou, Z.; Loutrari, H.; Waltenberger, J.; Stoessel, A.; Giannis, A.; Ziche, M.; Papapetropoulos, A. The soluble guanylyl cyclase inhibitor NS-2028 reduces vascular endothelial growth factor-induced angiogenesis and permeability (2010), Am. J. Physiol. Regul. Integr. Comp. Physiol., 298, R824-R832.
[Newton 2010] Newton, M.; Niewczas, I.; Clark, J.; Bellamy, T.C. A real-time fluorescent assay of the purified nitric oxide receptor, guanylyl cyclase (2010), Anal. Biochem., 402, 129-136.
[Sovershaev 2009] Sovershaev, M.A.; Egorina, E.M.; Hansen, J.B.; Osterud, B.; Pacher, P.; Stasch, J.P.; Evgenov, O.V. Soluble guanylate cyclase agonists inhibit expression and procoagulant activity of tissue factor (2009), Arterioscler. Thromb. Vasc. Biol., 29, 1578-1586.
[Ma 2010] Ma, X.; Beuve, A.; van den Akker, F. Crystal structure of the signaling helix coiled-coil domain of the beta1 subunit of the soluble guanylyl cyclase (2010), BMC Struct. Biol., 10, 2-2.
[James 2009] James, L.R.; Griffiths, C.H.; Garthwaite, J.; Bellamy, T.C. Inhibition of nitric oxide-activated guanylyl cyclase by calmodulin antagonists (2009), Br. J. Pharmacol., 158, 1454-1464.
[Miller 2010] Miller, T.W.; Isenberg, J.S.; Roberts, D.D. Thrombospondin-1 is an inhibitor of pharmacological activation of soluble guanylate cyclase (2010), Br. J. Pharmacol., 159, 1542-1547.
[Cardoso 2010] Cardoso, M.H.; Morganti, R.P.; Lilla, S.; Murad, F.; De Nucci, G.; Antunes, E.; Marcondes, S. The role of superoxide anion in the inhibitory effect of SIN-1 in thrombin-activated human platelet adhesion (2010), Eur. J. Pharmacol., 627, 229-234.
[Hidaka 2010] Hidaka, A.; Azuma, Y.T.; Nakajima, H.; Takeuchi, T. Nitric oxide and carbon monoxide act as inhibitory neurotransmitters in the longitudinal muscle of C57BL/6J mouse distal colon (2010), J. Pharmacol. Sci., 112, 231-241.
[Haase 2010] Haase, N.; Haase, T.; Kraehling, J.R.; Behrends, S. Direct fusion of subunits of heterodimeric nitric oxide sensitive guanylyl cyclase leads to functional enzymes with preserved biochemical properties: evidence for isoform specific activation by ciguates (2010), Biochem. Pharmacol., 80, 1676-1683.
[Peshenko 2011] Peshenko, I.V.; Olshevskaya, E.V.; Savchenko, A.B.; Karan, S.; Palczewski, K.; Baehr, W.; Dizhoor, A.M. Enzymatic properties and regulation of the native isozymes of retinal membrane guanylyl cyclase (RetGC) from mouse photoreceptors (2011), Biochemistry, 50, 5590-5600.
[Ramanathan 2011] Ramanathan, S.; Mazzalupo, S.; Boitano, S.; Montfort, W.R. Thrombospondin-1 and angiotensin II inhibit soluble guanylyl cyclase through an increase in intracellular calcium concentration (2011), Biochemistry, 50, 7787-7799.
[Robinson 2011] Robinson, J.W.; Potter, L.R. ATP potentiates competitive inhibition of guanylyl cyclase A and B by the staurosporine analog, Go6976: Reciprocal regulation of ATP and GTP binding (2011), J. Biol. Chem., 286, 33841-33844.
[Baehre 2014] Baehre, H.; Danker, K.Y.; Stasch, J.P.; Kaever, V.; Seifert, R. Nucleotidyl cyclase activity of soluble guanylyl cyclase in intact cells (2014), Biochem. Biophys. Res. Commun., 443, 1195-1199.
[Shpakov 2012] Shpakov, A.O.; Derkach, K.V.; Uspenskaya, Z.I. Glucose and cyclic adenosine monophosphate stimulate activities of adenylate cyclase and guanylate cyclase of Tetrahymena pyriformis infusoria (2012), Bull. Exp. Biol. Med., 152, 427-430.
[Baskaran 2011b] Baskaran, P.; Heckler, E.J.; van den Akker, F.; Beuve, A. Identification of residues in the heme domain of soluble guanylyl cyclase that are important for basal and stimulated catalytic activity (2011), PLoS ONE, 6, e26976.
[Allerston 2013] Allerston, C.K.; von Delft, F.; Gileadi, O. Crystal structures of the catalytic domain of human soluble guanylate cyclase (2013), PLoS ONE, 8, e57644.
[Purohit 2013] Purohit, R.; Weichsel, A.; Montfort, W.R. Crystal structure of the alpha subunit PAS domain from soluble guanylyl cyclase (2013), Protein Sci., 22, 1439-1444.
[Soemmer 2018] Soemmer, A.; Sandner, P.; Behrends, S. BAY 60-2770 activates two isoforms of nitric oxide sensitive guanylyl cyclase Evidence for stable insertion of activator drugs (2018), Biochem. Pharmacol., 147, 10-20 .
[Makino 2018] Makino, R.; Obata, Y.; Tsubaki, M.; Iizuka, T.; Hamajima, Y.; Kato-Yamada, Y.; Mashima, K.; Shiro, Y. Mechanistic insights into the activation of soluble guanylate cyclase by carbon monoxide a multistep mechanism proposed for the BAY 41-2272 induced formation of 5-coordinate CO-heme (2018), Biochemistry, 57, 1620-1631 .
[Duda 2015] Duda, T.; Wen, X.H.; Isayama, T.; Sharma, R.K.; Makino, C.L. Bicarbonate modulates photoreceptor guanylate cyclase (ROS-GC) catalytic activity (2015), J. Biol. Chem., 290, 11052-11060 .
[Peshenko 2015] Peshenko, I.V.; Olshevskaya, E.V.; Dizhoor, A.M. Evaluating the role of retinal membrane guanylyl cyclase 1 (RetGC1) domains in binding guanylyl cyclase-activating proteins (GCAPs) (2015), J. Biol. Chem., 290, 6913-6924 .
[Kollau 2018] Kollau, A.; Opelt, M.; Woelkart, G.; Gorren, A.C.F.; Russwurm, M.; Koesling, D.; Mayer, B.; Schrammel, A. Irreversible activation and stabilization of soluble guanylate cyclase by the protoporphyrin IX mimetic cinaciguat (2018), Mol. Pharmacol., 93, 73-78 .
[Stuehr 2021] Stuehr, D.J.; Misra, S.; Dai, Y.; Ghosh, A. Maturation, inactivation, and recovery mechanisms of soluble guanylyl cyclase (2021), J. Biol. Chem., 296, 100336.